Reaction catalysed:
- (S)-2,3-epoxysqualene = alpha-seco-amyrin
Rhea reactions: (S)-2,3-epoxysqualene = alpha-seco-amyrin (RHEA:31871)

Swiss-Prot proteins (1 in 1 organisms):
- Arabidopsis thaliana (Mouse-ear cress): PEN6 (Q9SYN1)

This is EC 5.4.99.52, alpha-seco-amyrin synthase.
Class: Isomerases (EC 5.-.-.-) > Intramolecular transferases (EC 5.4.-.-) > Transferring other groups (EC 5.4.99.-)
Comments:
- The enzyme from Arabidopsis thaliana is multifunctional and produces about equal amounts of alpha- and beta-seco-amyrin.
- See EC 5.4.99.54.
